MNXR149558: monoterpene epsilon-lactone hydrolase

Reaction: (3S,6R)-6-isopropenyl-3-methyloxepan-2-one = (5S)-6-Hydroxy-5-isopropenyl-2-methylhexanoate
Not balanced or not checked.
Compounds:
- (3S,6R)-6-isopropenyl-3-methyloxepan-2-one (MNXM5373; chebi:64232), C10H16O2, charge 0, SMILES C=C(C)[C@H]1CC[C@H](C)C(=O)OC1
- (5S)-6-Hydroxy-5-isopropenyl-2-methylhexanoate (MNXM8454; chebi:242), C10H18O3, charge 0, SMILES C=C(C)[C@H](CO)CCC(C)C(=O)O
EC numbers: 3.1.1.83 (monoterpene epsilon-lactone hydrolase)

The same reaction in each source database:
- ModelSEED rxn04259 (monoterpene epsilon-lactone hydrolase; R06393): (3S,6S)-6-Isopropenyl-3-methyl-2-oxo-oxepanone = (5S)-6-Hydroxy-5-isopropenyl-2-methylhexanoate
